Broken TCA cycle in M1 macrophages
Metabolic programming of macrophage functions and pathogens control. Sue-jie Koo, et al. Redox Biol. 2019 Jun;24:101198. PMC6488820, F7

Broken TCA cycle in M1 macrophages. Both pyruvate (through pyruvate dehydrogenase-dependent formation of acetyl CoA) and lactate from glycolysis pathway are suggested to fuel the TCA cycle. However, 13C metabolites labeling studies suggest that TCA cycle is disrupted at distinct points in M1 macrophages. A downregulation of isocitrate dehydrogenase likely contributes to increase in citrate levels. Citrate fuels fatty acid synthesis and acts as a precursor for the synthesis of antimicrobial itaconate. Citrate may also be converted back to acetyl CoA by ATP citrate lyase and alter histone acetylation to regulate the expression of M2-associated genes. Accumulation of succinate stabilizes HIF-1α, and succinate-responsive succinate receptor 1 (SCNR1) signals processing and release of IL-1β. Intermediates of TCA cycle (e.g. fumarate) play a role in epigenetic programming. in M1 macrophages, while α-ketoglutarate is more important as facilitator of epigenetic programs in M2 macrophages. In addition, aspartate-arginosuccinate shunt produces arginine and supports NO production.

Candidate Mus musculus genes, from OCR of the figure and alias matching: fa, ac, Cle
